Pathway: 7,8-dihydroneopterin triphosphate biosynthesis
Organism: Bacillus cereus (strain Q1)

Class: Cofactor biosynthesis

Sub-pathway: 7,8-dihydroneopterin triphosphate from GTP
Step 1 of 1: GTP cyclohydrolase 1, gene folE (BCQ_1580), UniProt B9IVN3, EC 3.5.4.16
  GTP + H2O = 7,8-dihydroneopterin 3'-triphosphate + formate + H(+) [RHEA:17473]
  Evidence for the pathway: by sequence model
